Reaction: 4a-hydroxytetrahydrobiopterin hydro-lyase
KEGG reaction R04734

[Equation]
4a-Hydroxytetrahydrobiopterin <=> Dihydrobiopterin + H2O

[Compounds]
  H2O (C00001, H2O)
  Dihydrobiopterin (C00268, C9H13N5O3)
  4a-Hydroxytetrahydrobiopterin (C15522, C9H15N5O4)

[Substrate-product pairs]
  Dihydrobiopterin / 4a-Hydroxytetrahydrobiopterin (RC01208)

[Pathways]
  Folate biosynthesis (map00790)
  Metabolic pathways (map01100)

[Enzymes]
  4a-hydroxytetrahydrobiopterin dehydratase (EC 4.2.1.96)

[Orthologs]
  4a-hydroxytetrahydrobiopterin dehydratase (PCBD, phhB, K01724): human PCBD1, PCBD2; budding yeast MCO14; Arabidopsis AT1G29810, AT5G51110

[Cross-references]
  RHEA: 11923
